Curated chemical-gene interactions, Comparative Toxicogenomics Database
Organism: Mus musculus

The compound results in increased secretion of protein:
- Sftpb, Sftpc (PMID 14565945)
- Gcg (PMID 3329090)

The compound affects the expression of protein:
- Aqp5 (PMID 15536076)

The compound results in decreased expression of mRNA:
- Lep (PMID 9002984)

The compound results in decreased expression of protein:
- Lep (PMID 9002984)

Interactions in context:
- ADRB2 protein promotes the reaction [the compound results in increased secretion of SFTPB protein] (PMID 14565945)
- ADRB2 protein promotes the reaction [the compound results in increased secretion of SFTPC protein] (PMID 14565945)
- the compound binds to and results in increased activity of ADRB2 protein (PMID 17430990, 20061444)
- CSK protein promotes the reaction [the compound results in increased abundance of Cyclic AMP] (PMID 1699227)
- NPY protein inhibits the reaction [the compound results in increased secretion of GCG protein] (PMID 3329090)
- Budesonide inhibits the reaction [[TNF protein co-treated with IL1B protein] results in decreased susceptibility to the compound] (PMID 20061444)
- [TNF protein co-treated with IL1B protein] results in decreased susceptibility to the compound (PMID 20061444)

Effects on cell and tissue processes:
- the compound promotes the reaction [INS protein results in increased establishment of protein localization to plasma membrane], in 3T3-L1 Cells (PMID 30591588)
- the compound promotes the reaction [[INS protein results in increased establishment of protein localization to plasma membrane] which affects the localization of SLC2A4 protein], in 3T3-L1 Cells (PMID 30591588)

Compound: Terbutaline (MeSH D013726)
